# yghB

Organism: Escherichia coli K-12 MG1655
Source: RegulonDB 14.5
Location: 3153563-3154222, forward strand
Promoter sequences: the transcription start is the capital letter

Genes in order:
1. yghB (b3009): DedA family protein YghB

Transcription units:
- yghB, from promoter yghBp, start -34 from yghB, sequence tcttaaattgttgcgtccgggatcaaggcgtcccggacgattcaggagtacaataggcagAtaaaggcttaaacgctgttc. Weak evidence.
